MNXR143960: reaction in the MetaNetX namespace

Reaction: sulfinosuccinate (MNXM148513) + 3 H(+) (MNXM1) = thiomalic acid (MNXM725758) + O2 (MNXM735438)
Mass and charge balanced.
Compounds:
- sulfinosuccinate (MNXM148513; metacycM:CPD-17260), C4H3O6S, charge -3, SMILES O=C([O-])CC(C(=O)[O-])S(=O)[O-]
- H(+) (MNXM1; mnx:PROTON), H, charge 1, SMILES [H+]
- thiomalic acid (MNXM725758; chebi:38705), C4H6O4S, charge 0, SMILES O=C(O)CC(S)C(=O)O
- O2 (MNXM735438; chebi:15379), O2, charge 0, SMILES O=O
EC numbers: 1.13.11

The same reaction in each source database:
- MetaCyc RXN-16014: 2-mercaptosuccinate + dioxygen => sulfinosuccinate + H+
- ModelSEED rxn48387: O2 + malic acid, 2-thio- = H+ + sulfinosuccinate
